Type: protein family
Organism: Homo sapiens

Curated causal relations that act on it:
CDH1 (Cadherin-1) up-regulates the activity of [this protein family] by binding.
  Evidence (PMID 24336504; Homo sapiens): Additionally, the E-cadherin associated protein _-catenin regulates YAP directly by sequestering YAP/14-3-3 complexes in the cytoplasm.

CDH11 (Cadherin-11) up-regulates the activity of [this protein family] by binding.
  Evidence (PMID 10029089; Homo sapiens): Cadherin-11 is localized to a detergent-soluble pool and is associated with both alpha- and beta-catenin

CTNNB1 (Catenin beta-1) up-regulates the activity of [this protein family] by binding.
  Evidence (PMID 21255999; Homo sapiens): At its C-terminus, cadherin interacts with β-catenin, which dynamically associates with [this protein family], a direct binding partner of filamentous actin

GATA4 (Transcription factor GATA-4) increases the expression of [this protein family] by transcriptional regulation.
  Evidence (PMID 21598020; Homo sapiens, cardiac muscle fiber): GATA-4 and MEF2C are known to bind to the GATA box 2 in the major promoter of CTNNA3 and this element is essential in directly regulating expression of CTNNA3 in cardiac muscle cells. The co-transfection of GATA-4 with MEF2C leads to a synergistic activation of the CTNNA3 promoter

MEF2C (Myocyte-specific enhancer factor 2C) increases the expression of [this protein family] by transcriptional regulation.
  Evidence (PMID 21598020; Homo sapiens, cardiac muscle fiber): GATA-4 and MEF2C are known to bind to the GATA box 2 in the major promoter of CTNNA3 and this element is essential in directly regulating expression of CTNNA3 in cardiac muscle cells. The co-transfection of GATA-4 with MEF2C leads to a synergistic activation of the CTNNA3 promoter

PTPN11 (Tyrosine-protein phosphatase non-receptor type 11) down-regulates the activity of [this protein family] by dephosphorylation.
  Evidence (PMID 16767162; Homo sapiens): Tyr148 of beta-catenin is an shp2 target dephosphorylation site. Together, these results suggest that beta-catenin plays a suppressor role in cell transformation and that shp2, by dephosphorylating beta-catenin, promotes mitogenic, cell survival and transformation signals.

CSNK2A1 (Casein kinase II subunit alpha) down-regulates the activity of [this protein family] by phosphorylation.
  Evidence (PMID 19941816; Homo sapiens, glioblastoma cell): We demonstrate here that egfr activation results in disruption of the complex of beta-catenin and alpha-catenin, thereby abrogating the inhibitory effect of alpha-catenin on beta-catenin transactivation via ck2alpha-dependent phosphorylation of alpha-catenin at s641.

Regulated entity: α-Catenin
Identifier: SIGNOR-PF72
Members: CTNNA2, CTNNA1, CTNNA3